Aff4 (MGI:MGI:2136171)
GO-CAM causal activity model. Organism: Mus musculus.

Annotated activities:
- Aff4 acts causally upstream of or within spermatid development (occurs in sperm; occurs in seminiferous tubule) [mutant phenotype: PMID 16024815]
Other statements:
- Aff4 (located in nucleus (part of Sertoli cell; part of seminiferous tubule)) [direct assay: PMID 16024815]